# BEND5
Organism: Homo sapiens
Identifier: Q7L4P6
Protein name: BEN domain-containing protein 5

Regulation collected from pathway and interaction resources:
DDR1 (Epithelial discoidin domain-containing receptor 1) acts on BEND5 [HPRD, PhosphoPoint, SPIKE; PMID 16169070, 17145710]
FOXP3 (Forkhead box protein P3) regulates transcription of BEND5 [HTRIdb; PMID 20554955]
Binding partners, no direction known: CTNNBIP1 [HPRD, SPIKE; PMID 16189514, 17145710]; GFI1B [HPRD, SPIKE; PMID 16713569]; GRAP2 [HPRD, SPIKE; PMID 16189514, 17145710]; USP2 [HPRD, SPIKE; PMID 16189514, 17145710]; USP7 [HPRD, SPIKE; PMID 16713569]

Intercellular roles and location: intracellular